ITPKB: pathway-derived functional interactions
Reactome functional interaction network. Organism: Homo sapiens.

- ITPKB is functionally linked, without direction, to [same complex] CALM3.